Glutathione metabolism in Penicillium shearii (Eupenicillium shearii)

Class: Sulfur metabolism

Member: Glutathione hydrolase proenzyme kpbP, gene kpbP, UniProt P9WEC7, EC 3.4.19.13, 2.3.2.2, 3.4.19.14
  an N-terminal (5-L-glutamyl)-[peptide] + an alpha-amino acid = 5-L-glutamyl amino acid + an N-terminal L-alpha-aminoacyl-[peptide] [RHEA:23904]
  glutathione + H2O = L-cysteinylglycine + L-glutamate [RHEA:28807]
  an S-substituted glutathione + H2O = an S-substituted L-cysteinylglycine + L-glutamate [RHEA:59468]
  leukotriene C4 + H2O = leukotriene D4 + L-glutamate [RHEA:31563]
  Function: Glutathione hydrolase proenzyme; part of the gene cluster that mediates the biosynthesis of kaitocephalin (KCP), a neuroprotective natural product that acts as an antagonist of ionotropic glutamate receptors (PubMed:41668438). The precise role of kpbP in the KCP biosynthetic pathway remains unclear. Indeed, the four proteins kpbN, kpbP, kpbK and kpbF found within the kpb cluster, resemble enzyme sets found in the BGCs of gliotoxin and aspirochlorine that are associated with glutathione metabolism. However, in contrast to what is found in gliotoxin and aspirochlorine BGCs, the kpb cluster contains no dithiol oxidase to generate a characteristic transannular disulfide bond, and sulfur is absent from the structure of KCP. Consequently, whether these four enzymes play a role in KCP biosynthesis remains unclear, and predicting the initial step or overall pathway of KCP biosynthesis from gene functions alone is extremely challenging (Probable). The late steps have been characterized and it has been shown that the important intermediate 2(S)-dechlorokaito lactate is converted to dechlorokaito hydroxypyruvate by dioxygenase kpbI, then to kaito hydroxypyruvate by the halogenase kpbM, and finally to kaitocephalin (KCP) by aminotransferase kpbB. L-ornithine might be converted from L-arginine by the putative arginase kpbG and then serves as the amino group donor at a late stage mediated by kpbB (Probable).
  Evidence for the pathway: by similarity
